Organism: Homo sapiens
Source: Ramilowski location, location

Members (10):
BPI, CCPG1, ECE2, EEF1AKMT4, EEF1AKMT4-ECE2, GCA, KIAA0319L, NKG7, RNF19B, SLC9A4

Category: cytoplasmic granule membrane